XKS1 (SGD:S000003426)
GO-CAM causal activity model. Organism: Saccharomyces cerevisiae S288C.

Annotated activities:
- XKS1 has D-xylulokinase activity [PMID 9595677]
- XKS1 acts in xylulose catabolic process [PMID 10981687]
Other statements:
- XKS1 (located in cytoplasm) [PMID 14562095]